Carbohydrates Glycolysis in an unnamed organism
Subsystem of plata_orig_xml (BioModels MODEL2408040005), a genome-scale metabolic model of an unnamed organism. It holds 26 reactions and 24 genes.

1. aldehyde reductase (ALCD19_D), EC 1.1.1.21
   D_Glyceraldehyde + H + Nicotinamide adenine dinucleotide phosphate reduced <=> Glycerol + NADP+  (cytoplasm)
   Genes: MAL13P1_324

2. glycerol kinase (GLYK), EC 2.7.1.30
   ATP + Glycerol => ADP + Glycerol 3 phosphate + H  (cytoplasm)
   Genes: PF13_0269

3. G3PD_mt, EC 1.1.5.3, 1.1.5.4
   Glycerol 3 phosphate [cytoplasm] + Ubiquinone_8 [mitochondria] => Dihydroxyacetone_phosphate [cytoplasm] + Ubiquinol_8 [mitochondria]
   Genes: PFC0275w

4. Fructose-bisphosphate aldolase (FBA), EC 4.1.2.13
   D Fructose 1 6 bisphosphate <=> Dihydroxyacetone_phosphate + Glyceraldehyde 3 phosphate  (cytoplasm)
   Genes: PF14_0425

5. Triose-phosphate isomerase (TPI), EC 5.3.1.1
   Dihydroxyacetone_phosphate <=> Glyceraldehyde 3 phosphate  (cytoplasm)
   Genes: PF14_0378

6. glyceraldehyde-3-phosphate dehydrogenase (phosphorylating) (GAPD), EC 1.2.1.12
   Glyceraldehyde 3 phosphate + NAD+ + Phosphate <=> 3 Phospho D glyceroyl phosphate + H + Nicotinamide adenine dinucleotide reduced  (cytoplasm)
   Genes: PF14_0598

7. Phosphoglycerate kinase (PGK), EC 2.7.2.3
   3 Phospho D glyceroyl phosphate + ADP => 3 Phospho D glycerate + ATP  (cytoplasm)
   Genes: (PFI1105w) or (MAL13P1.40)

8. Phosphoglycerate mutase (PGM), EC 5.4.2.1
   D Glycerate 2 phosphate <=> 3 Phospho D glycerate  (cytoplasm)
   Genes: (PF11_0208) or (PFD0660w) or (PFC0430w)

9. Glycerol 3 phosphate dehydrogenase  NAD (G3PD1ir), EC 1.1.1.8
   Dihydroxyacetone_phosphate + H + Nicotinamide adenine dinucleotide reduced => Glycerol 3 phosphate + NAD+  (cytoplasm)
   Genes: (PFL0780w) or (PF11_0157)

10. phosphopyruvate hydratase (ENO), EC 4.2.1.11
   D Glycerate 2 phosphate <=> H2O + Phosphoenolpyruvate  (cytoplasm)
   Genes: PF10_0155

11. Pyruvate kinase (PYK), EC 2.7.1.40
   ADP + H + Phosphoenolpyruvate => ATP + Pyruvate  (cytoplasm)
   Genes: PFF1300w

12. L-lactate dehydrogenase (LDH_L), EC 1.1.1.27
   L_Lactate + NAD+ <=> H + Nicotinamide adenine dinucleotide reduced + Pyruvate  (cytoplasm)
   Genes: (PF13_0141) or (PF13_0144)

13. hexokinase (HEX1), EC 2.7.1.1
   ATP + D_Glucose => ADP + D Glucose 6 phosphate + H  (cytoplasm)
   Genes: PFF1155w

14. Glucose-6-phosphate isomerase (PGI), EC 5.3.1.9
   D Glucose 6 phosphate <=> D Fructose 6 phosphate  (cytoplasm)
   Genes: PF14_0341

15. 6-phosphofructokinase (PFK), EC 2.7.1.11
   ATP + D Fructose 6 phosphate => ADP + D Fructose 1 6 bisphosphate + H  (cytoplasm)
   Genes: (PF11_0294) or (PFI0755c)

16. Phosphoglucomutase (PGMT), EC 5.4.2.2
   D Glucose 1 phosphate <=> D Glucose 6 phosphate  (cytoplasm)
   Genes: PF10_0122

17. Triose-phosphate isomerase (TPI[ap]), EC 5.3.1.1
   Dihydroxyacetone_phosphate <=> Glyceraldehyde 3 phosphate  (apicoplast)
   Genes: PFC0831w

18. glycerol-3-phosphate dehydrogenase (NAD+) (G3PD1ir[ap]), EC 1.1.1.8
   Dihydroxyacetone_phosphate + H + Nicotinamide adenine dinucleotide reduced => Glycerol 3 phosphate + NAD+  (apicoplast)
   Genes: PF11_0157

19. hexokinase (HEX7), EC 2.7.1.1
   ATP + D_Fructose => ADP + D Fructose 6 phosphate + H  (cytoplasm)
   Genes: PFF1155w

20. pyruvate kinase (PYK[ap]), EC 2.7.1.40
   ADP + H + Phosphoenolpyruvate => ATP + Pyruvate  (apicoplast)
   Genes: PF10_0363

21. hexokinase (HEX8), EC 2.7.1.1
   ATP + D_Mannose => ADP + H + D Mannose 6 phosphate  (cytoplasm)
   Genes: PFF1155w

22. Phosphoglucomutase (PGMT_2), EC 5.4.2.2
   alpha D Ribose 1 phosphate <=> alpha D Ribose 5 phosphate  (cytoplasm)
   Genes: PF10_0122

23. D sorbitol reductase (SBTR), EC 1.1.1.21
   D_Glucose + H + NADP+ => Nicotinamide adenine dinucleotide phosphate reduced + D_Sorbitol  (cytoplasm)
   Genes: MAL13P1_324

24. D-Lactaldehyde:NAD+ 1-oxidoreductase (LALDO2x), EC 1.1.1.21
   H + Methylglyoxal + Nicotinamide adenine dinucleotide phosphate reduced <=> NADP+ + lald_D  (cytoplasm)
   Genes: MAL13P1_324

25. PYK[ap]2, EC 2.7.1.40
   H + Phosphoenolpyruvate + gdp => Pyruvate + gtp  (apicoplast)
   Genes: PF10_0363

26. Phosphofructokinase (PFK_2), EC 2.7.1.11
   ATP + tag6p_D => ADP + H + tagdp_D  (cytoplasm)
   Genes: (PF11_0294) or (PFI0755c)